Curated chemical-gene interactions, Comparative Toxicogenomics Database
Organism: Mus musculus

Effects on cell and tissue processes:
- the compound results in decreased membrane lipid catabolic process, in Embryo, Mammalian, Fibroblasts, Cell Line (PMID 1934296)

Compound: bixin (MeSH C004588)
